Trp53 (transformation related protein 53)
Mus musculus, TRRUST v2

Content: regulatory links found by sentence-based text mining and checked by hand

Activated targets (60):
- Agt (angiotensinogen): PMID 23019230
- Agtr1a (angiotensin II receptor, type 1a): PMID 23019230
- Amelx (amelogenin, X-linked): PMID 9189625
- Apaf1 (apoptotic peptidase activating factor 1): PMID 11389439, 11591730, 12883670, 11896574, 18951482
- Atf3 (activating transcription factor 3): PMID 18445702, 21927023
- Bak1 (BCL2-antagonist/killer 1): PMID 22671997
- Bax (BCL2-associated X protein): PMID 10566557, 12942774, 17522316, 20546728, 21092747, 22532570, 23019230, 15988033, 17145718, 18381427, 21859835, 24586632
- Bbc3 (BCL2 binding component 3): PMID 20546728, 21092747, 25522273
- Bltp3a (bridge-like lipid transfer protein family member 3A): PMID 18220474
- Btg2 (BTG anti-proliferation factor 2): PMID 18445702
- Casp6 (caspase 6): PMID 18064040
- Casp7 (caspase 7): PMID 18064040
- Cdk5 (cyclin dependent kinase 5): PMID 24341977
- Ckap2 (cytoskeleton associated protein 2): PMID 16061649
- Ckm (creatine kinase, muscle): PMID 7488858, 9690516
- Col2a1 (collagen, type II, alpha 1): PMID 24192518
- Cxcr2 (C-X-C motif chemokine receptor 2): PMID 23869868
- D7Ertd443e (DNA segment, Chr 7, ERATO Doi 443, expressed): PMID 20843368
- Ddit4 (DNA-damage-inducible transcript 4): PMID 18445702, 21896779
- Dusp2 (dual specificity phosphatase 2): PMID 12673251
- Dusp4 (dual specificity phosphatase 4): PMID 16778175
- Dyrk1a (dual-specificity tyrosine phosphorylation regulated kinase 1a): PMID 24341977
- Edil3 (EGF-like repeats and discoidin I-like domains 3): PMID 24192518
- Fas (Fas cell surface death receptor): PMID 12118319, 15865927
- Foxo3 (forkhead box O3): PMID 10051583, 20564353
- Foxp3 (forkhead box P3): PMID 24006461
- Gadd45a (growth arrest and DNA-damage-inducible 45 alpha): PMID 10566557, 18445702, 17599061
- Gdf15 (growth differentiation factor 15): PMID 12082608, 15897808, 16154591, 18445702
- Gsk3b (glycogen synthase kinase 3 beta): PMID 24341977
- Gtse1 (G two S phase expressed protein 1): PMID 9724637
- Hdgf (heparin binding growth factor): PMID 16987236
- Hgf (hepatocyte growth factor): PMID 9023107
- Hipk2 (homeodomain interacting protein kinase 2): PMID 11740489
- Hmox1 (heme oxygenase 1): PMID 21552291, 22670665
- Hras (Hras proto-oncogene, GTPase): PMID 11127813
- Hspa1b (heat shock protein family A (Hsp70) member 1B): PMID 17251428
- Klf4 (Kruppel-like transcription factor 4 (gut)): PMID 10749849
- Krt19 (keratin 19): PMID 11146550
- Mapk1 (mitogen-activated protein kinase 1): PMID 18310282
- Ndrg1 (N-myc downstream regulated gene 1): PMID 18445702
- Nr0b2 (nuclear receptor subfamily 0, group B, member 2): PMID 22034226
- Perp (PERP, TP53 apoptosis effector): PMID 14707288
- Plk3 (polo like kinase 3): PMID 18445702
- Pml (promyelocytic leukemia): PMID 14992722
- Prnp (prion protein): PMID 24339999
- Rap2b (RAP2B, member of RAS oncogene family): PMID 23535297
- Rps6ka1 (ribosomal protein S6 kinase A1): PMID 15073170
- Serpinb5 (serine (or cysteine) peptidase inhibitor, clade B, member 5): PMID 17700520
- Sesn1 (sestrin 1): PMID 19226370
- Siah1b (siah E3 ubiquitin protein ligase 1B): PMID 14985507, 15835302
- Sin3a (SIN3 transcription regulator family member A): PMID 18212064
- Siva1 (SIVA1, apoptosis-inducing factor): PMID 15105421
- Sod2 (superoxide dismutase 2, mitochondrial): PMID 19226370
- Src (src proto-oncogene, non-receptor tyrosine kinase): PMID 18310282
- Tcf4 (transcription factor 4): PMID 14990988
- Tnfrsf10b (tumor necrosis factor receptor superfamily, member 10b): PMID 21927023
- Tpt1 (tumor protein, translationally-controlled 1): PMID 12165856, 21245169, 24067374, 9177263, 10753197, 11420662, 18769132, 19789303, 20395368, 22989750
- Trp53 (transformation related protein 53): PMID 22532570, 16990849
- Trp53inp1 (transformation related protein 53 inducible nuclear protein 1): PMID 18445702
- Trp73 (transformation related protein 73): PMID 17693405, 16990849

Repressed targets (37):
- Tert (telomerase reverse transcriptase): PMID 18754863
- Chek1 (checkpoint kinase 1): PMID 11599922
- Mcm7 (minichromosome maintenance complex component 7): PMID 15899946
- Cdk2 (cyclin dependent kinase 2): PMID 12732645
- Slc6a6 (solute carrier family 6 (neurotransmitter transporter, taurine), member 6): PMID 12163498
- Runx1 (runt related transcription factor 1): PMID 23679839
- Ccnb1 (cyclin B1): PMID 10051609, 11892838
- Reep5 (receptor accessory protein 5): PMID 8557038
- Foxm1 (forkhead box M1): PMID 21518729, 25482129
- Pcna (proliferating cell nuclear antigen): PMID 7909518
- Ptgs2 (prostaglandin-endoperoxide synthase 2): PMID 10196169
- Afp (alpha fetoprotein): PMID 15657445
- Fos (Fos proto-oncogene, AP-1 transcription factor subunit): PMID 8604347, 10214938, 9696032
- Klf2 (Kruppel-like transcription factor 2 (lung)): PMID 23202365
- Gabre (gamma-aminobutyric acid (GABA) A receptor, subunit epsilon): PMID 23474441
- Pias3 (protein inhibitor of activated STAT 3): PMID 11877452
- Pkd1 (polycystin 1, transient receptor potential channel interacting): PMID 16931520
- Polk (polymerase (DNA directed), kappa): PMID 15202001
- Psen1 (presenilin 1): PMID 10805794
- Myog (myogenin): PMID 25501595
- Mcts1 (malignant T cell amplified sequence 1): PMID 21138557
- Mxi1 (MAX interactor 1, dimerization protein): PMID 21665145
- Ifi202b (interferon activated gene 202B): PMID 11013253
- Nanog (Nanog homeobox): PMID 15619621, 24126347
- Elf4 (E74 like ETS transcription factor 4): PMID 20805247
- Ptk2 (PTK2 protein tyrosine kinase 2): PMID 17999388, 18493017
- Srebf1 (sterol regulatory element binding transcription factor 1): PMID 12734185
- Uhrf1 (ubiquitin-like, containing PHD and RING finger domains, 1): PMID 18220474
- E2f1 (E2F transcription factor 1): PMID 8557038
- Ltf (lactotransferrin): PMID 15265983
- Mgmt (O-6-methylguanine-DNA methyltransferase): PMID 17564708
- Insr (insulin receptor): PMID 8665514
- Nupr1 (nuclear protein transcription regulator 1): PMID 11896600
- Tff2 (trefoil factor 2 (spasmolytic protein 1)): PMID 19541923
- Tcf7l2 (transcription factor 7 like 2, T cell specific, HMG box): PMID 14990988
- Tyms (thymidylate synthase): PMID 21351099, 9260894
- Ptgds (prostaglandin D2 synthase (brain)): PMID 17675519

Targets reported both ways (9):
- Pappa (pregnancy-associated plasma protein A): PMID 21829624
- Met (met proto-oncogene, receptor tyrosine kinase): PMID 7728766, 21831840
- Notch1 (notch 1): PMID 17353266, 20442293, 14991602, 17344417
- Per2 (period circadian clock 2): PMID 24051492
- Thbs1 (thrombospondin 1): PMID 12942774, 17056717, 22028325, 19826414
- Mdm2 (MDM2 proto-oncogene): PMID 10566557, 12942774, 22223137, 22532570, 7958853, 20080206, 10202144, 15735665, 17086174, 19357310, 21213101, 22527944 and 2 more
- Upp1 (uridine phosphorylase 1): PMID 22611086, 11559567
- Bcl2 (B cell leukemia/lymphoma 2): PMID 16294215, 17913397, 21859835
- Cdkn1a (cyclin dependent kinase inhibitor 1A): PMID 10566557, 10749849, 11146550, 11892838, 12388558, 12942774, 14635196, 14759370, 18445702, 18645021, 20696891, 21245169 and 24 more

Targets, direction not stated (61):
- Glipr1 (GLI pathogenesis related 1): PMID 11971968
- Igf1r (insulin-like growth factor I receptor): PMID 17600529
- Dusp1 (dual specificity phosphatase 1): PMID 23149933
- Smad3 (SMAD family member 3): PMID 21900401
- Mmp2 (matrix metallopeptidase 2): PMID 18980971
- Lif (leukemia inhibitory factor): PMID 18046411
- Myod1 (myogenic differentiation 1): PMID 1647009
- Cks1b (CDC28 protein kinase 1b): PMID 17377499
- Cdkn2c (cyclin dependent kinase inhibitor 2C): PMID 15680327
- Map4 (microtubule-associated protein 4): PMID 10521394
- Or10a4 (olfactory receptor family 10 subfamily A member 4): PMID 21821060
- Rchy1 (ring finger and CHY zinc finger domain containing 1): PMID 22673504
- Nfkb1 (nuclear factor of kappa light polypeptide gene enhancer in B cells 1, p105): PMID 15988033
- Pdgfrb (platelet derived growth factor receptor, beta polypeptide): PMID 15265983
- Cdkn1c (cyclin dependent kinase inhibitor 1C): PMID 16258268
- Fpr1 (formyl peptide receptor 1): PMID 19037090
- Cdkn1b (cyclin dependent kinase inhibitor 1B): PMID 15988033
- Rela (Rela proto-oncogene, NFKB subunit): PMID 15988033
- E4f1 (E4F transcription factor 1): PMID 10644996
- Sall2 (spalt like transcription factor 2): PMID 24040083
- Mt1 (metallothionein 1): PMID 18337454
- Plaat3 (phospholipase A and acyltransferase 3): PMID 25024203
- Nkx3-1 (NK3 homeobox 1): PMID 15735665
- Casp8 (caspase 8): PMID 22010212
- Pax2 (paired box 2): PMID 22984579
- Ankrd1 (ankyrin repeat domain 1): PMID 20599664
- Psme3 (proteaseome (prosome, macropain) activator subunit 3 (PA28 gamma, Ki)): PMID 24157709
- Pcbp2 (poly(rC) binding protein 2): PMID 19357310
- Axl (AXL receptor tyrosine kinase): PMID 22989750
- Zfp385a (zinc finger protein 385A): PMID 18418387
- Ins2 (insulin II): PMID 22242153
- Serpine1 (serine (or cysteine) peptidase inhibitor, clade E, member 1): PMID 17172853
- Mir34a (microRNA 34a): PMID 20185821
- Steap3 (STEAP family member 3): PMID 18617898
- Nr3c1 (nuclear receptor subfamily 3, group C, member 1): PMID 17150106
- Psrc1 (proline/serine-rich coiled-coil 1): PMID 12082536
- Prox1 (prospero homeobox 1): PMID 22827438
- Pten (phosphatase and tensin homolog): PMID 11545734
- Abcc1 (ATP-binding cassette, sub-family C member 1): PMID 9865734
- Cdc2b (cell division cycle 2 homolog B (S. pombe)): PMID 15831478
- Birc5 (baculoviral IAP repeat-containing 5): PMID 11714700
- Pmp2 (peripheral myelin protein 2): PMID 9528859
- Slc2a4 (solute carrier family 2 (facilitated glucose transporter), member 4): PMID 23462193
- Ptprv (protein tyrosine phosphatase receptor type V): PMID 16107883
- Smurf1 (SMAD specific E3 ubiquitin protein ligase 1): PMID 25855145
- Nkx2-5 (NK2 homeobox 5): PMID 25677450
- Epcam (epithelial cell adhesion molecule): PMID 20052801
- Neurod2 (neurogenic differentiation 2): PMID 25533343
- Gap43 (growth associated protein 43): PMID 19057620
- Ccna2 (cyclin A2): PMID 8641461
- Adgrb1 (adhesion G protein-coupled receptor B1): PMID 11875720
- Rrm2b (ribonucleotide reductase M2 B (TP53 inducible)): PMID 19837670
- Abcb1b (ATP-binding cassette, sub-family B member 1B): PMID 11313959
- Ccnb2 (cyclin B2): PMID 15831478
- Pmaip1 (phorbol-12-myristate-13-acetate-induced protein 1): PMID 15598651
- Slc19a2 (solute carrier family 19 (thiamine transporter), member 2): PMID 12031504
- Egr1 (early growth response 1): PMID 16990849
- Ei24 (etoposide induced 2.4 mRNA): PMID 10594026
- Id2 (inhibitor of DNA binding 2): PMID 21608079
- Myc (Myc proto-oncogene, bHLH transcription factor): PMID 22986743, 9632756
- Casp3 (caspase 3): PMID 21859835
